Pathway figure: Network map of Elabela signaling pathway in physiological and pathological conditions
Paper: The network map of Elabela signaling pathway in physiological and pathological conditions. Shobha Dagamajalu, et al. J Cell Commun Signal. 2022 Mar;16(1):145-154. PMC8688647, F5
Automatic matches of the figure's words to Homo sapiens gene names (unchecked): GNA12, APLNR, ARRB1, ARRB2

Caption: Schematic representation of Elabela-21 and Elabela-32 mediated receptor dependent signaling mechanism showing the phosphorylation of APLNR which is involved in signal transduction
